Schematic overview of the 57 meta-signature genes, their literature-based localisation and involvement in the mid-secretory phase endometrium
Meta-signature of human endometrial receptivity: a meta-analysis and validation study of transcriptomic biomarkers. Signe Altmäe, et al. Sci Rep. 2017;7:10077. PMC5577343, F2

Schematic overview of the 57 meta-signature genes, their literature-based localisation and involvement in the mid-secretory phase endometrium. Different membrane-associated proteins (ABCC3, ANXA2, ANXA4, AQP3, CD55, DKK1, DPP4, EDN3, EDNRB, EFNA1, ENPEP, SFRP4, SLC1A1, SPP1, TSPAN8), epithelial cell tight junction protein (CLDN4), secreted enzymes and binding proteins (APOD, CP, GPX3, IGFBP1, TCN1), secreted immune response proteins (DEFB1, GLNY, IL15, PAEP), extracellular matrix-associated proteins (COMP, HABP2, LAMB3, MMP7), different enzymes (ACADSB, AOX1, ARG2, IDO1, MAOA, NNMT), signalling proteins (C10orf10, GBP2, G0S2, MAP3K5, NDRG1), metallothioneins (MT1G, MT1H), DNA binding and repair proteins (ARID5B, DDX52, GADD45A), transcription factors (BCL6, CEBPD, ID4), and other intracellular proteins (CRABP2, DYNLT3, OLFM1, PRUNE2, S100P) are indicated. Additionally, the enriched KEGG pathway of complement cascade with the identified genes C1R, SERPING1, CD55, C4BPA and CFD is highlighted. (Figure created by Elsevier Illustration Service).

Possible Homo sapiens genes, matched automatically to the figure's text: SERPING1, CFB, APOD, PAEP, C2, C3, C4BPA, IGFBP1, GNLY, CFD, DEFB1, GPX3, IL15, CP, TCN1, DPP4, ENPEP, SFRP4, CD55, DKK1, EDN3, SPP1, ABCC3, EFNA1, ANXA4, ANXA2, AQP3, SLC1A1, EPHA2, TSPAN8, EDNRB, AOX1, S100P, MAP3K5, IDO1, MAOA, GBP2, ARG2, NNMT, NDRG1, ACADSB, MT1G, PRUNE2, CRABP2, MT1H, DYNLT3, GADD45A, BCL6, ARID5B, OLFM1, CLDN4, G0S2, DDX52, CEBPD, ID4, MMP7, LAMB3, HABP2, COMP
